EC 4.1.2.40: tagatose-bisphosphate aldolase

Reaction catalysed:
- D-tagatofuranose 1,6-bisphosphate = D-glyceraldehyde 3-phosphate + dihydroxyacetone phosphate
Other names: D-tagatose-1,6-bisphosphate aldolase; D-tagatose-1,6-bisphosphate triosephosphate lyase; tagatose 1,6-diphosphate aldolase
Comments:
- Enzyme activity is stimulated by certain divalent cations.
- Involved in the tagatose 6-phosphate pathway of lactose catabolism in bacteria.
Class: Lyases (EC 4.-.-.-) > Carbon-carbon lyases (EC 4.1.-.-) > Aldehyde-lyases (EC 4.1.2.-)
Rhea reactions: D-tagatofuranose 1,6-bisphosphate = D-glyceraldehyde 3-phosphate + dihydroxyacetone phosphate (RHEA:22948)
Cofactors recorded on its proteins: Zn(2+) (66)
Pathways recorded on its proteins:
- Carbohydrate metabolism; D-tagatose 6-phosphate degradation; D-glyceraldehyde 3-phosphate and glycerone phosphate from D-tagatose 6-phosphate (108)

Swiss-Prot proteins (108 in 80 organisms):
- Citrobacter koseri (strain ATCC BAA-895 / CDC 4225-83 / SGSC4696): kbaY (A8AQ28)
- Enterobacter sp. (strain 638): kbaY (A4WEV6)
- Enterococcus faecalis (strain ATCC 700802 / V583): lacD1 (Q837X9), lacD2 (Q833W8)
- Escherichia coli: gatY (P0C8J7), kbaY (Q9KIP8)
- Escherichia coli (strain 55989 / EAEC): gatY (B7L9W7), kbaY (B7LH72)
- Escherichia coli (strain ATCC 8739 / DSM 1576 / NBRC 3972 / NCIMB 8545 / WDCM 00012 / Crooks): gatY (B1IYY4), kbaY (B1IRH9)
- Escherichia coli (strain K12 / DH10B): gatY (B1X7I7), kbaY (B1XGU9)
- Escherichia coli (strain K12 / MC4100 / BW2952): gatY (C4ZSI0), kbaY (C4ZR47)
- Escherichia coli (strain K12): gatY (P0C8J6), kbaY (P0AB74)
- Escherichia coli (strain SE11): kbaY (B6I1L2)
- Escherichia coli (strain SMS-3-5 / SECEC): gatY (B1LN92), kbaY (B1LFP2)
- Escherichia coli (strain UTI89 / UPEC): gatY (Q1R9X7), kbaY (Q1R6K0)
- Escherichia coli O127:H6 (strain E2348/69 / EPEC): gatY (B7UFB3), kbaY (B7UJ37)
- Escherichia coli O139:H28 (strain E24377A / ETEC): gatY (A7ZNR5), kbaY (A7ZS33)
- Escherichia coli O157:H7: gatY (Q8X4R2), kbaY (P0AB76)
- Escherichia coli O157:H7 (strain EC4115 / EHEC): gatY (B5YV43), kbaY (B5YS30)
- Escherichia coli O17:K52:H18 (strain UMN026 / ExPEC): gatY (B7NCC6), kbaY (B7NDC5)
- Escherichia coli O1:K1 / APEC: gatY (A1ACW2), kbaY (A1AG46)
- Escherichia coli O45:K1 (strain S88 / ExPEC): gatY (B7MEF1), kbaY (B7MB62)
- Escherichia coli O6:H1 (strain CFT073 / ATCC 700928 / UPEC): gatY (Q8FFY7), kbaY (P0AB75)
- Escherichia coli O6:K15:H31 (strain 536 / UPEC): gatY (Q0TFZ6), kbaY (Q0TCW8)
- Escherichia coli O7:K1 (strain IAI39 / ExPEC): gatY (B7NPN7), kbaY (B7NKL0)
- Escherichia coli O8 (strain IAI1): gatY (B7M477), kbaY (B7M045)
- Escherichia coli O81 (strain ED1a): kbaY (B7N0S6)
- Escherichia coli O9:H4 (strain HS): gatY (A8A1W1), kbaY (A8A4V3)
- Escherichia fergusonii (strain ATCC 35469 / DSM 13698 / CCUG 18766 / IAM 14443 / JCM 21226 / LMG 7866 / NBRC 102419 / NCTC 12128 / CDC 0568-73): kbaY (B7LMU4)
- Klebsiella oxytoca: gatY (Q8VS16)
- Klebsiella pneumoniae subsp. pneumoniae (strain ATCC 700721 / MGH 78578): gatY (A6TEF4)
- Lactococcus lactis subsp. lactis (Streptococcus lactis): lacD (P26593)
- Listeria innocua serovar 6a (strain ATCC BAA-680 / CLIP 11262): lacD (Q92EB7)
- Listeria monocytogenes serotype 4a (strain HCC23): lacD (B8DA86)
- Listeria monocytogenes serotype 4b (strain CLIP80459): lacD (C1L056)
- Listeria monocytogenes serotype 4b (strain F2365): lacD (Q723B1)
- Listeria monocytogenes serovar 1/2a (strain ATCC BAA-679 / EGD-e): lacD (Q8Y9I9)
- Salmonella arizonae (strain ATCC BAA-731 / CDC346-86 / RSK2980): kbaY (A9MPP7)
- Salmonella choleraesuis (strain SC-B67): gatY (Q57JK9)
- Salmonella enteritidis PT4 (strain P125109): gatY (B5QZS8)
- Salmonella gallinarum (strain 287/91 / NCTC 13346): gatY (B5REK6)
- Salmonella heidelberg (strain SL476): gatY (B4TIX9)
- Salmonella newport (strain SL254): gatY (B4T6B9)
- Salmonella paratyphi A (strain AKU_12601): gatY (B5BGG5)
- Salmonella paratyphi A (strain ATCC 9150 / SARB42): gatY (Q5PL86)
- Salmonella paratyphi B (strain ATCC BAA-1250 / SPB7): gatY (A9N6Z8)
- Salmonella paratyphi C (strain RKS4594): gatY (C0PZ24)
- Salmonella schwarzengrund (strain CVM19633): gatY (B4TWB0)
- Salmonella typhi: gatY (Q8XGZ9)
- Salmonella typhimurium (strain LT2 / SGSC1412 / ATCC 700720): gatY (Q7CPQ7)
- Shigella boydii serotype 18 (strain CDC 3083-94 / BS512): gatY (B2TY92)
- Shigella boydii serotype 4 (strain Sb227): gatY (Q323C6)
- Shigella dysenteriae serotype 1 (strain Sd197): gatY (Q32EA9)
- Shigella flexneri: gatY (Q83QY5)
- Shigella flexneri serotype 5b (strain 8401): gatY (Q0T342)
- Shigella sonnei (strain Ss046): gatY (Q3Z0B4)
- Staphylococcus aureus (strain COL): lacD (Q5HE13)
- Staphylococcus aureus (strain JH1): lacD (A6U3S2)
- Staphylococcus aureus (strain JH9): lacD (A5IUY1)
- Staphylococcus aureus (strain MRSA252): lacD (Q6GEN7)
- Staphylococcus aureus (strain MSSA476): lacD (Q6G7C2)
- Staphylococcus aureus (strain MW2): lacD (Q8NVC9)
- Staphylococcus aureus (strain Mu3 / ATCC 700698): lacD (A7X574)
- Staphylococcus aureus (strain Mu50 / ATCC 700699): lacD (P0A009)
- Staphylococcus aureus (strain N315): lacD (P0A010)
- Staphylococcus aureus (strain NCTC 8325 / PS 47): lacD (P0A011)
- Staphylococcus aureus (strain Newman): lacD (A6QJ36)
- Staphylococcus aureus (strain USA300 / TCH1516): lacD (A8YYF9)
- Staphylococcus aureus (strain USA300): lacD (Q2FEU0)
- Staphylococcus aureus (strain bovine RF122 / ET3-1): lacD (Q2YYJ6)
- Staphylococcus epidermidis (strain ATCC 12228 / FDA PCI 1200): lacD (Q8CNF5)
- Staphylococcus epidermidis (strain ATCC 35984 / DSM 28319 / BCRC 17069 / CCUG 31568 / BM 3577 / RP62A): lacD (Q5HM38)
- Staphylococcus haemolyticus (strain JCSC1435): lacD (Q4L871)
- Streptococcus agalactiae serotype III (strain NEM316): lacD1 (Q8E347), lacD2 (Q8E4R8)
- Streptococcus agalactiae serotype V (strain ATCC BAA-611 / 2603 V/R): lacD (Q8DXC3)
- Streptococcus mutans serotype c (strain ATCC 700610 / UA159): lacD1 (P26425), lacD2 (Q8DWE5)
- Streptococcus pneumoniae (strain ATCC BAA-255 / R6): lacD (Q8DPP2)
- Streptococcus pneumoniae serotype 4 (strain ATCC BAA-334 / TIGR4): lacD (Q97QL3)
- Streptococcus pyogenes serotype M1: lacD1 (P63703), lacD2 (P63705)
- Streptococcus pyogenes serotype M18 (strain MGAS8232): lacD1 (P63704), lacD2 (P63706)
- Streptococcus pyogenes serotype M3 (strain ATCC BAA-595 / MGAS315): lacD1 (P0DC14), lacD2 (P0DC16)
- Streptococcus pyogenes serotype M3 (strain SSI-1): lacD1 (P0DC15), lacD2 (P0DC17)
- Streptococcus pyogenes serotype M6 (strain ATCC BAA-946 / MGAS10394): lacD1 (Q5XAI4), lacD2 (Q5X9Y4)
